iECD_1391: Histidine metabolism
Organism: Escherichia coli BL21(DE3)
1 reaction.

reaction | equation | compartment | EC | gene rule | PMID
Urocanase | H2O + Urocanate => 4-Imidazolone-5-propanoate | cytosol | 4.2.1.49 | - | - Closed in the default model.